Epha5: innate immunity interactions
Curated in InnateDB. Organism: Mus musculus.

- Ppp2ca interacts with Epha5 (physical association). pull down, fibroblast, embryonic fibroblast cell line, PMID 17163575